ARRDC3-AS1 (Homo sapiens): relations recorded in Comparative Toxicogenomics Database

ARRDC3-AS1 is affected by aflatoxin B1 [PMID 27153756]; bisphenol A [PMID 31715268]; sunitinib [PMID 31533062]; valproic acid [PMID 29154799].